TUBAL3: innate immunity interactions
Curated in InnateDB. Organism: Homo sapiens.

RNF2 interacts with TUBAL3 (physical association). coimmunoprecipitation, epithelial cell, prostate gland, PMID 24457600; affinity chromatography technology, PMID 24457600